Slc25a19 (MGI:MGI:1914533)
GO-CAM causal activity model. Organism: Mus musculus.

Other statements:
- Slc25a19 (located in mitochondrion (part of brain)) [PMID 14651853]
- Slc25a19 (located in mitochondrion (part of liver)) [PMID 14651853]
- Slc25a19 (located in mitochondrion (part of metanephros)) [PMID 14651853]
- Slc25a19 (located in mitochondrion) [PMID 18614015]